4-(5-benzo(1,3)dioxol-5-yl-4-pyridin-2-yl-1H-imidazol-2-yl)benzamide (part 6 of 119)
Homo sapiens, Comparative Toxicogenomics Database, MeSH C459179

- [NOG protein co-treated with p-Chloromercuribenzoic Acid co-treated with dorsomorphin co-treated with 4-(5-benzo(1,3)dioxol-5-yl-4-pyridin-2-yl-1H-imidazol-2-yl)benzamide] results in increased expression of ANXA3 mRNA (PMID 27188386)
- [NOG protein co-treated with Phenylmercuric Acetate co-treated with dorsomorphin co-treated with 4-(5-benzo(1,3)dioxol-5-yl-4-pyridin-2-yl-1H-imidazol-2-yl)benzamide] results in increased expression of ANXA3 mRNA (PMID 27188386)
- [NOG protein co-treated with trichostatin A co-treated with dorsomorphin co-treated with 4-(5-benzo(1,3)dioxol-5-yl-4-pyridin-2-yl-1H-imidazol-2-yl)benzamide] results in increased expression of ANXA3 mRNA (PMID 27188386)
- [NOG protein co-treated with Valproic Acid co-treated with dorsomorphin co-treated with 4-(5-benzo(1,3)dioxol-5-yl-4-pyridin-2-yl-1H-imidazol-2-yl)benzamide] results in increased expression of ANXA3 mRNA (PMID 27188386)
- [NOG protein co-treated with entinostat co-treated with dorsomorphin co-treated with 4-(5-benzo(1,3)dioxol-5-yl-4-pyridin-2-yl-1H-imidazol-2-yl)benzamide] results in increased expression of ANXA4 mRNA (PMID 27188386)
- [NOG protein co-treated with mercuric bromide co-treated with dorsomorphin co-treated with 4-(5-benzo(1,3)dioxol-5-yl-4-pyridin-2-yl-1H-imidazol-2-yl)benzamide] results in increased expression of ANXA4 mRNA (PMID 27188386)
- [NOG protein co-treated with Phenylmercuric Acetate co-treated with dorsomorphin co-treated with 4-(5-benzo(1,3)dioxol-5-yl-4-pyridin-2-yl-1H-imidazol-2-yl)benzamide] results in increased expression of ANXA4 mRNA (PMID 27188386)
- [NOG protein co-treated with trichostatin A co-treated with dorsomorphin co-treated with 4-(5-benzo(1,3)dioxol-5-yl-4-pyridin-2-yl-1H-imidazol-2-yl)benzamide] results in increased expression of ANXA4 mRNA (PMID 27188386)
- [NOG protein co-treated with Valproic Acid co-treated with dorsomorphin co-treated with 4-(5-benzo(1,3)dioxol-5-yl-4-pyridin-2-yl-1H-imidazol-2-yl)benzamide] results in increased expression of ANXA4 mRNA (PMID 27188386)
- [LDN 193189 co-treated with 4-(5-benzo(1,3)dioxol-5-yl-4-pyridin-2-yl-1H-imidazol-2-yl)benzamide co-treated with FGF2 protein] results in decreased expression of ANXA5 protein (PMID 37664457)
- [NOG protein co-treated with Phenylmercuric Acetate co-treated with dorsomorphin co-treated with 4-(5-benzo(1,3)dioxol-5-yl-4-pyridin-2-yl-1H-imidazol-2-yl)benzamide] results in increased expression of ANXA5 mRNA (PMID 27188386)
- [NOG protein co-treated with Valproic Acid co-treated with dorsomorphin co-treated with 4-(5-benzo(1,3)dioxol-5-yl-4-pyridin-2-yl-1H-imidazol-2-yl)benzamide] results in increased expression of ANXA5 mRNA (PMID 27188386)
- [NOG protein co-treated with Valproic Acid co-treated with dorsomorphin co-treated with 4-(5-benzo(1,3)dioxol-5-yl-4-pyridin-2-yl-1H-imidazol-2-yl)benzamide] results in increased expression of ANXA6 mRNA (PMID 27188386)
- [NOG protein co-treated with entinostat co-treated with dorsomorphin co-treated with 4-(5-benzo(1,3)dioxol-5-yl-4-pyridin-2-yl-1H-imidazol-2-yl)benzamide] results in increased expression of ANXA9 mRNA (PMID 27188386)
- [NOG protein co-treated with mercuric bromide co-treated with dorsomorphin co-treated with 4-(5-benzo(1,3)dioxol-5-yl-4-pyridin-2-yl-1H-imidazol-2-yl)benzamide] results in increased expression of ANXA9 mRNA (PMID 27188386)
- [NOG protein co-treated with Panobinostat co-treated with dorsomorphin co-treated with 4-(5-benzo(1,3)dioxol-5-yl-4-pyridin-2-yl-1H-imidazol-2-yl)benzamide] results in increased expression of ANXA9 mRNA (PMID 27188386)
- [NOG protein co-treated with Phenylmercuric Acetate co-treated with dorsomorphin co-treated with 4-(5-benzo(1,3)dioxol-5-yl-4-pyridin-2-yl-1H-imidazol-2-yl)benzamide] results in increased expression of ANXA9 mRNA (PMID 27188386)
- [NOG protein co-treated with Valproic Acid co-treated with dorsomorphin co-treated with 4-(5-benzo(1,3)dioxol-5-yl-4-pyridin-2-yl-1H-imidazol-2-yl)benzamide] results in increased expression of ANXA9 mRNA (PMID 27188386)
- [NOG protein co-treated with Valproic Acid co-treated with dorsomorphin co-treated with 4-(5-benzo(1,3)dioxol-5-yl-4-pyridin-2-yl-1H-imidazol-2-yl)benzamide] results in decreased expression of AOAH mRNA (PMID 27188386)
- [NOG protein co-treated with Vorinostat co-treated with dorsomorphin co-treated with 4-(5-benzo(1,3)dioxol-5-yl-4-pyridin-2-yl-1H-imidazol-2-yl)benzamide] results in decreased expression of AOAH mRNA (PMID 27188386)
- [NOG protein co-treated with trichostatin A co-treated with dorsomorphin co-treated with 4-(5-benzo(1,3)dioxol-5-yl-4-pyridin-2-yl-1H-imidazol-2-yl)benzamide] results in increased expression of AOPEP mRNA (PMID 27188386)
- [NOG protein co-treated with Valproic Acid co-treated with dorsomorphin co-treated with 4-(5-benzo(1,3)dioxol-5-yl-4-pyridin-2-yl-1H-imidazol-2-yl)benzamide] results in increased expression of AOPEP mRNA (PMID 27188386)
- [NOG protein co-treated with mercuric bromide co-treated with dorsomorphin co-treated with 4-(5-benzo(1,3)dioxol-5-yl-4-pyridin-2-yl-1H-imidazol-2-yl)benzamide] results in decreased expression of AOX1 mRNA (PMID 27188386)
- [NOG protein co-treated with Panobinostat co-treated with dorsomorphin co-treated with 4-(5-benzo(1,3)dioxol-5-yl-4-pyridin-2-yl-1H-imidazol-2-yl)benzamide] results in decreased expression of AOX1 mRNA (PMID 27188386)
- [NOG protein co-treated with p-Chloromercuribenzoic Acid co-treated with dorsomorphin co-treated with 4-(5-benzo(1,3)dioxol-5-yl-4-pyridin-2-yl-1H-imidazol-2-yl)benzamide] results in decreased expression of AOX1 mRNA (PMID 27188386)
- [NOG protein co-treated with Phenylmercuric Acetate co-treated with dorsomorphin co-treated with 4-(5-benzo(1,3)dioxol-5-yl-4-pyridin-2-yl-1H-imidazol-2-yl)benzamide] results in decreased expression of AOX1 mRNA (PMID 27188386)
- [LDN 193189 co-treated with 4-(5-benzo(1,3)dioxol-5-yl-4-pyridin-2-yl-1H-imidazol-2-yl)benzamide co-treated with FGF2 protein] results in increased expression of AP1G1 protein (PMID 37664457)
- [NOG protein co-treated with entinostat co-treated with dorsomorphin co-treated with 4-(5-benzo(1,3)dioxol-5-yl-4-pyridin-2-yl-1H-imidazol-2-yl)benzamide] results in increased expression of AP1M2 mRNA (PMID 27188386)
- [NOG protein co-treated with Panobinostat co-treated with dorsomorphin co-treated with 4-(5-benzo(1,3)dioxol-5-yl-4-pyridin-2-yl-1H-imidazol-2-yl)benzamide] results in increased expression of AP1M2 mRNA (PMID 27188386)
- [NOG protein co-treated with Valproic Acid co-treated with dorsomorphin co-treated with 4-(5-benzo(1,3)dioxol-5-yl-4-pyridin-2-yl-1H-imidazol-2-yl)benzamide] results in increased expression of AP1M2 mRNA (PMID 27188386)
- [NOG protein co-treated with Phenylmercuric Acetate co-treated with dorsomorphin co-treated with 4-(5-benzo(1,3)dioxol-5-yl-4-pyridin-2-yl-1H-imidazol-2-yl)benzamide] results in increased expression of AP1S1 mRNA (PMID 27188386)
- [NOG protein co-treated with Phenylmercuric Acetate co-treated with dorsomorphin co-treated with 4-(5-benzo(1,3)dioxol-5-yl-4-pyridin-2-yl-1H-imidazol-2-yl)benzamide] results in decreased expression of AP1S2 mRNA (PMID 27188386)
- [NOG protein co-treated with Phenylmercuric Acetate co-treated with dorsomorphin co-treated with 4-(5-benzo(1,3)dioxol-5-yl-4-pyridin-2-yl-1H-imidazol-2-yl)benzamide] results in increased expression of AP1S2 mRNA (PMID 27188386)
- [NOG protein co-treated with trichostatin A co-treated with dorsomorphin co-treated with 4-(5-benzo(1,3)dioxol-5-yl-4-pyridin-2-yl-1H-imidazol-2-yl)benzamide] results in decreased expression of AP1S2 mRNA (PMID 27188386)
- [NOG protein co-treated with Valproic Acid co-treated with dorsomorphin co-treated with 4-(5-benzo(1,3)dioxol-5-yl-4-pyridin-2-yl-1H-imidazol-2-yl)benzamide] results in decreased expression of AP1S2 mRNA (PMID 27188386)
- [NOG protein co-treated with entinostat co-treated with dorsomorphin co-treated with 4-(5-benzo(1,3)dioxol-5-yl-4-pyridin-2-yl-1H-imidazol-2-yl)benzamide] results in increased expression of AP1S3 mRNA (PMID 27188386)
- [NOG protein co-treated with Phenylmercuric Acetate co-treated with dorsomorphin co-treated with 4-(5-benzo(1,3)dioxol-5-yl-4-pyridin-2-yl-1H-imidazol-2-yl)benzamide] results in increased expression of AP1S3 mRNA (PMID 27188386)
- [NOG protein co-treated with Valproic Acid co-treated with dorsomorphin co-treated with 4-(5-benzo(1,3)dioxol-5-yl-4-pyridin-2-yl-1H-imidazol-2-yl)benzamide] results in increased expression of AP1S3 mRNA (PMID 27188386)
- [NOG protein co-treated with trichostatin A co-treated with dorsomorphin co-treated with 4-(5-benzo(1,3)dioxol-5-yl-4-pyridin-2-yl-1H-imidazol-2-yl)benzamide] results in increased expression of AP2B1 mRNA (PMID 27188386)
- [NOG protein co-treated with methylmercuric chloride co-treated with dorsomorphin co-treated with 4-(5-benzo(1,3)dioxol-5-yl-4-pyridin-2-yl-1H-imidazol-2-yl)benzamide] results in increased expression of AP3D1 mRNA (PMID 27188386)
- [LDN 193189 co-treated with 4-(5-benzo(1,3)dioxol-5-yl-4-pyridin-2-yl-1H-imidazol-2-yl)benzamide co-treated with FGF2 protein] results in increased expression of AP3M1 protein (PMID 37664457)
- [NOG protein co-treated with entinostat co-treated with dorsomorphin co-treated with 4-(5-benzo(1,3)dioxol-5-yl-4-pyridin-2-yl-1H-imidazol-2-yl)benzamide] results in decreased expression of AP3M1 mRNA (PMID 27188386)
- [NOG protein co-treated with Valproic Acid co-treated with dorsomorphin co-treated with 4-(5-benzo(1,3)dioxol-5-yl-4-pyridin-2-yl-1H-imidazol-2-yl)benzamide] results in increased expression of AP3M2 mRNA (PMID 27188386)
- [LDN 193189 co-treated with 4-(5-benzo(1,3)dioxol-5-yl-4-pyridin-2-yl-1H-imidazol-2-yl)benzamide co-treated with FGF2 protein] results in increased expression of AP3S1 protein (PMID 37664457)
- [NOG protein co-treated with Phenylmercuric Acetate co-treated with dorsomorphin co-treated with 4-(5-benzo(1,3)dioxol-5-yl-4-pyridin-2-yl-1H-imidazol-2-yl)benzamide] results in decreased expression of AP3S2 mRNA (PMID 27188386)
- [NOG protein co-treated with Valproic Acid co-treated with dorsomorphin co-treated with 4-(5-benzo(1,3)dioxol-5-yl-4-pyridin-2-yl-1H-imidazol-2-yl)benzamide] results in decreased expression of AP3S2 mRNA (PMID 27188386)
- [NOG protein co-treated with trichostatin A co-treated with dorsomorphin co-treated with 4-(5-benzo(1,3)dioxol-5-yl-4-pyridin-2-yl-1H-imidazol-2-yl)benzamide] results in decreased expression of AP4S1 mRNA (PMID 27188386)
- [NOG protein co-treated with Valproic Acid co-treated with dorsomorphin co-treated with 4-(5-benzo(1,3)dioxol-5-yl-4-pyridin-2-yl-1H-imidazol-2-yl)benzamide] results in decreased expression of AP5M1 mRNA (PMID 27188386)
- [NOG protein co-treated with entinostat co-treated with dorsomorphin co-treated with 4-(5-benzo(1,3)dioxol-5-yl-4-pyridin-2-yl-1H-imidazol-2-yl)benzamide] results in decreased expression of APBA2 mRNA (PMID 27188386)
- [NOG protein co-treated with mercuric bromide co-treated with dorsomorphin co-treated with 4-(5-benzo(1,3)dioxol-5-yl-4-pyridin-2-yl-1H-imidazol-2-yl)benzamide] results in decreased expression of APBA2 mRNA (PMID 27188386)
- [NOG protein co-treated with Phenylmercuric Acetate co-treated with dorsomorphin co-treated with 4-(5-benzo(1,3)dioxol-5-yl-4-pyridin-2-yl-1H-imidazol-2-yl)benzamide] results in decreased expression of APBA2 mRNA (PMID 27188386)
- [NOG protein co-treated with Valproic Acid co-treated with dorsomorphin co-treated with 4-(5-benzo(1,3)dioxol-5-yl-4-pyridin-2-yl-1H-imidazol-2-yl)benzamide] results in decreased expression of APBA2 mRNA (PMID 27188386)
- [NOG protein co-treated with Valproic Acid co-treated with dorsomorphin co-treated with 4-(5-benzo(1,3)dioxol-5-yl-4-pyridin-2-yl-1H-imidazol-2-yl)benzamide] results in increased expression of APBB1IP mRNA (PMID 27188386)
- [NOG protein co-treated with entinostat co-treated with dorsomorphin co-treated with 4-(5-benzo(1,3)dioxol-5-yl-4-pyridin-2-yl-1H-imidazol-2-yl)benzamide] results in increased expression of APBB2 mRNA (PMID 27188386)
- [NOG protein co-treated with methylmercuric chloride co-treated with dorsomorphin co-treated with 4-(5-benzo(1,3)dioxol-5-yl-4-pyridin-2-yl-1H-imidazol-2-yl)benzamide] results in increased expression of APBB2 mRNA (PMID 27188386)
- [NOG protein co-treated with Valproic Acid co-treated with dorsomorphin co-treated with 4-(5-benzo(1,3)dioxol-5-yl-4-pyridin-2-yl-1H-imidazol-2-yl)benzamide] results in increased expression of APBB2 mRNA (PMID 27188386)
- [NOG protein co-treated with trichostatin A co-treated with dorsomorphin co-treated with 4-(5-benzo(1,3)dioxol-5-yl-4-pyridin-2-yl-1H-imidazol-2-yl)benzamide] results in decreased expression of APC mRNA (PMID 27188386)
- [NOG protein co-treated with mercuric bromide co-treated with dorsomorphin co-treated with 4-(5-benzo(1,3)dioxol-5-yl-4-pyridin-2-yl-1H-imidazol-2-yl)benzamide] results in decreased expression of APCDD1 mRNA (PMID 27188386)
- [NOG protein co-treated with p-Chloromercuribenzoic Acid co-treated with dorsomorphin co-treated with 4-(5-benzo(1,3)dioxol-5-yl-4-pyridin-2-yl-1H-imidazol-2-yl)benzamide] results in decreased expression of APCDD1 mRNA (PMID 27188386)
- [NOG protein co-treated with Valproic Acid co-treated with dorsomorphin co-treated with 4-(5-benzo(1,3)dioxol-5-yl-4-pyridin-2-yl-1H-imidazol-2-yl)benzamide] results in increased expression of APCDD1 mRNA (PMID 27188386)
- [NOG protein co-treated with entinostat co-treated with dorsomorphin co-treated with 4-(5-benzo(1,3)dioxol-5-yl-4-pyridin-2-yl-1H-imidazol-2-yl)benzamide] results in increased expression of APH1B mRNA (PMID 27188386)
- [NOG protein co-treated with Valproic Acid co-treated with dorsomorphin co-treated with 4-(5-benzo(1,3)dioxol-5-yl-4-pyridin-2-yl-1H-imidazol-2-yl)benzamide] results in increased expression of APH1B mRNA (PMID 27188386)
- [NOG protein co-treated with Valproic Acid co-treated with dorsomorphin co-treated with 4-(5-benzo(1,3)dioxol-5-yl-4-pyridin-2-yl-1H-imidazol-2-yl)benzamide] results in increased expression of API5 mRNA (PMID 27188386)
- [NOG protein co-treated with Phenylmercuric Acetate co-treated with dorsomorphin co-treated with 4-(5-benzo(1,3)dioxol-5-yl-4-pyridin-2-yl-1H-imidazol-2-yl)benzamide] results in increased expression of APLP2 mRNA (PMID 27188386)
- [LDN 193189 co-treated with 4-(5-benzo(1,3)dioxol-5-yl-4-pyridin-2-yl-1H-imidazol-2-yl)benzamide co-treated with FGF2 protein] results in increased expression of APMAP protein (PMID 37664457)
- [4-(5-benzo(1,3)dioxol-5-yl-4-pyridin-2-yl-1H-imidazol-2-yl)benzamide co-treated with Tretinoin] inhibits the reaction [Chir 99021 results in increased expression of APOA1 mRNA] (PMID 31711903)
- 4-(5-benzo(1,3)dioxol-5-yl-4-pyridin-2-yl-1H-imidazol-2-yl)benzamide inhibits the reaction [Chir 99021 results in increased expression of APOA1 mRNA] (PMID 31711903)
- [LDN 193189 co-treated with 4-(5-benzo(1,3)dioxol-5-yl-4-pyridin-2-yl-1H-imidazol-2-yl)benzamide co-treated with EGF protein co-treated with FGF2 protein] results in decreased expression of APOA1 mRNA (PMID 34480604)
- [NOG protein co-treated with mercuric bromide co-treated with dorsomorphin co-treated with 4-(5-benzo(1,3)dioxol-5-yl-4-pyridin-2-yl-1H-imidazol-2-yl)benzamide] results in increased expression of APOA1 mRNA (PMID 27188386)
- [NOG protein co-treated with Phenylmercuric Acetate co-treated with dorsomorphin co-treated with 4-(5-benzo(1,3)dioxol-5-yl-4-pyridin-2-yl-1H-imidazol-2-yl)benzamide] results in increased expression of APOA1 mRNA (PMID 27188386)
- [NOG protein co-treated with mercuric bromide co-treated with dorsomorphin co-treated with 4-(5-benzo(1,3)dioxol-5-yl-4-pyridin-2-yl-1H-imidazol-2-yl)benzamide] results in increased expression of APOA2 mRNA (PMID 27188386)
- [NOG protein co-treated with p-Chloromercuribenzoic Acid co-treated with dorsomorphin co-treated with 4-(5-benzo(1,3)dioxol-5-yl-4-pyridin-2-yl-1H-imidazol-2-yl)benzamide] results in increased expression of APOA2 mRNA (PMID 27188386)
- [NOG protein co-treated with Phenylmercuric Acetate co-treated with dorsomorphin co-treated with 4-(5-benzo(1,3)dioxol-5-yl-4-pyridin-2-yl-1H-imidazol-2-yl)benzamide] results in increased expression of APOA2 mRNA (PMID 27188386)
- [NOG protein co-treated with Phenylmercuric Acetate co-treated with dorsomorphin co-treated with 4-(5-benzo(1,3)dioxol-5-yl-4-pyridin-2-yl-1H-imidazol-2-yl)benzamide] results in increased expression of APOB mRNA (PMID 27188386)
- [NOG protein co-treated with entinostat co-treated with dorsomorphin co-treated with 4-(5-benzo(1,3)dioxol-5-yl-4-pyridin-2-yl-1H-imidazol-2-yl)benzamide] results in increased expression of APOBEC3B mRNA (PMID 27188386)
- [NOG protein co-treated with Panobinostat co-treated with dorsomorphin co-treated with 4-(5-benzo(1,3)dioxol-5-yl-4-pyridin-2-yl-1H-imidazol-2-yl)benzamide] results in increased expression of APOBEC3B mRNA (PMID 27188386)
- [NOG protein co-treated with Valproic Acid co-treated with dorsomorphin co-treated with 4-(5-benzo(1,3)dioxol-5-yl-4-pyridin-2-yl-1H-imidazol-2-yl)benzamide] results in increased expression of APOBEC3B mRNA (PMID 27188386)
- [NOG protein co-treated with entinostat co-treated with dorsomorphin co-treated with 4-(5-benzo(1,3)dioxol-5-yl-4-pyridin-2-yl-1H-imidazol-2-yl)benzamide] results in increased expression of APOE mRNA (PMID 27188386)
- [NOG protein co-treated with Thimerosal co-treated with dorsomorphin co-treated with 4-(5-benzo(1,3)dioxol-5-yl-4-pyridin-2-yl-1H-imidazol-2-yl)benzamide] results in decreased expression of APOH mRNA (PMID 27188386)
- [NOG protein co-treated with entinostat co-treated with dorsomorphin co-treated with 4-(5-benzo(1,3)dioxol-5-yl-4-pyridin-2-yl-1H-imidazol-2-yl)benzamide] results in decreased expression of APOLD1 mRNA (PMID 27188386)
- [NOG protein co-treated with Phenylmercuric Acetate co-treated with dorsomorphin co-treated with 4-(5-benzo(1,3)dioxol-5-yl-4-pyridin-2-yl-1H-imidazol-2-yl)benzamide] results in increased expression of APOLD1 mRNA (PMID 27188386)
- [NOG protein co-treated with Phenylmercuric Acetate co-treated with dorsomorphin co-treated with 4-(5-benzo(1,3)dioxol-5-yl-4-pyridin-2-yl-1H-imidazol-2-yl)benzamide] results in decreased expression of APOM mRNA (PMID 27188386)
- [NOG protein co-treated with Valproic Acid co-treated with dorsomorphin co-treated with 4-(5-benzo(1,3)dioxol-5-yl-4-pyridin-2-yl-1H-imidazol-2-yl)benzamide] results in decreased expression of APOM mRNA (PMID 27188386)
- [LDN 193189 co-treated with 4-(5-benzo(1,3)dioxol-5-yl-4-pyridin-2-yl-1H-imidazol-2-yl)benzamide co-treated with FGF2 protein] results in decreased expression of APP protein (PMID 37664457)
- [NOG protein co-treated with trichostatin A co-treated with dorsomorphin co-treated with 4-(5-benzo(1,3)dioxol-5-yl-4-pyridin-2-yl-1H-imidazol-2-yl)benzamide] results in decreased expression of APPBP2 mRNA (PMID 27188386)
- [NOG protein co-treated with trichostatin A co-treated with dorsomorphin co-treated with 4-(5-benzo(1,3)dioxol-5-yl-4-pyridin-2-yl-1H-imidazol-2-yl)benzamide] results in decreased expression of APPL2 mRNA (PMID 27188386)
- [LDN 193189 co-treated with 4-(5-benzo(1,3)dioxol-5-yl-4-pyridin-2-yl-1H-imidazol-2-yl)benzamide co-treated with FGF2 protein] results in decreased expression of APRT protein (PMID 37664457)
- [NOG protein co-treated with Phenylmercuric Acetate co-treated with dorsomorphin co-treated with 4-(5-benzo(1,3)dioxol-5-yl-4-pyridin-2-yl-1H-imidazol-2-yl)benzamide] results in increased expression of AQP4-AS1 mRNA (PMID 27188386)
- [NOG protein co-treated with trichostatin A co-treated with dorsomorphin co-treated with 4-(5-benzo(1,3)dioxol-5-yl-4-pyridin-2-yl-1H-imidazol-2-yl)benzamide] results in decreased expression of AR mRNA (PMID 27188386)
- [NOG protein co-treated with Valproic Acid co-treated with dorsomorphin co-treated with 4-(5-benzo(1,3)dioxol-5-yl-4-pyridin-2-yl-1H-imidazol-2-yl)benzamide] results in decreased expression of AR mRNA (PMID 27188386)
- [NOG protein co-treated with Vorinostat co-treated with dorsomorphin co-treated with 4-(5-benzo(1,3)dioxol-5-yl-4-pyridin-2-yl-1H-imidazol-2-yl)benzamide] results in decreased expression of AR mRNA (PMID 27188386)
- [LDN 193189 co-treated with 4-(5-benzo(1,3)dioxol-5-yl-4-pyridin-2-yl-1H-imidazol-2-yl)benzamide co-treated with FGF2 protein] results in increased expression of ARAP1 protein (PMID 37664457)
- [NOG protein co-treated with mercuric bromide co-treated with dorsomorphin co-treated with 4-(5-benzo(1,3)dioxol-5-yl-4-pyridin-2-yl-1H-imidazol-2-yl)benzamide] affects the expression of ARAP2 mRNA (PMID 27188386)
- [NOG protein co-treated with Panobinostat co-treated with dorsomorphin co-treated with 4-(5-benzo(1,3)dioxol-5-yl-4-pyridin-2-yl-1H-imidazol-2-yl)benzamide] results in increased expression of ARAP2 mRNA (PMID 27188386)
- [NOG protein co-treated with p-Chloromercuribenzoic Acid co-treated with dorsomorphin co-treated with 4-(5-benzo(1,3)dioxol-5-yl-4-pyridin-2-yl-1H-imidazol-2-yl)benzamide] results in increased expression of ARAP2 mRNA (PMID 27188386)
- [NOG protein co-treated with Phenylmercuric Acetate co-treated with dorsomorphin co-treated with 4-(5-benzo(1,3)dioxol-5-yl-4-pyridin-2-yl-1H-imidazol-2-yl)benzamide] affects the expression of ARAP2 mRNA (PMID 27188386)
- [NOG protein co-treated with trichostatin A co-treated with dorsomorphin co-treated with 4-(5-benzo(1,3)dioxol-5-yl-4-pyridin-2-yl-1H-imidazol-2-yl)benzamide] results in increased expression of ARAP2 mRNA (PMID 27188386)
- [NOG protein co-treated with Valproic Acid co-treated with dorsomorphin co-treated with 4-(5-benzo(1,3)dioxol-5-yl-4-pyridin-2-yl-1H-imidazol-2-yl)benzamide] affects the expression of ARAP2 mRNA (PMID 27188386)
- [NOG protein co-treated with Valproic Acid co-treated with dorsomorphin co-treated with 4-(5-benzo(1,3)dioxol-5-yl-4-pyridin-2-yl-1H-imidazol-2-yl)benzamide] results in decreased expression of ARAP3 mRNA (PMID 27188386)
- [NOG protein co-treated with trichostatin A co-treated with dorsomorphin co-treated with 4-(5-benzo(1,3)dioxol-5-yl-4-pyridin-2-yl-1H-imidazol-2-yl)benzamide] results in decreased expression of ARB2A mRNA (PMID 27188386)
- [NOG protein co-treated with Phenylmercuric Acetate co-treated with dorsomorphin co-treated with 4-(5-benzo(1,3)dioxol-5-yl-4-pyridin-2-yl-1H-imidazol-2-yl)benzamide] results in increased expression of AREG mRNA (PMID 27188386)
- [NOG protein co-treated with p-Chloromercuribenzoic Acid co-treated with dorsomorphin co-treated with 4-(5-benzo(1,3)dioxol-5-yl-4-pyridin-2-yl-1H-imidazol-2-yl)benzamide] results in increased expression of ARF1 mRNA (PMID 27188386)
- [LDN 193189 co-treated with 4-(5-benzo(1,3)dioxol-5-yl-4-pyridin-2-yl-1H-imidazol-2-yl)benzamide co-treated with FGF2 protein] results in increased expression of ARF5 protein (PMID 37664457)
- [LDN 193189 co-treated with 4-(5-benzo(1,3)dioxol-5-yl-4-pyridin-2-yl-1H-imidazol-2-yl)benzamide co-treated with FGF2 protein] results in increased expression of ARFGAP2 protein (PMID 37664457)
- [NOG protein co-treated with trichostatin A co-treated with dorsomorphin co-treated with 4-(5-benzo(1,3)dioxol-5-yl-4-pyridin-2-yl-1H-imidazol-2-yl)benzamide] results in decreased expression of ARFGAP3 mRNA (PMID 27188386)
- [NOG protein co-treated with Panobinostat co-treated with dorsomorphin co-treated with 4-(5-benzo(1,3)dioxol-5-yl-4-pyridin-2-yl-1H-imidazol-2-yl)benzamide] results in decreased expression of ARFGEF3 mRNA (PMID 27188386)
- [NOG protein co-treated with Phenylmercuric Acetate co-treated with dorsomorphin co-treated with 4-(5-benzo(1,3)dioxol-5-yl-4-pyridin-2-yl-1H-imidazol-2-yl)benzamide] results in decreased expression of ARFGEF3 mRNA (PMID 27188386)
- [LDN 193189 co-treated with 4-(5-benzo(1,3)dioxol-5-yl-4-pyridin-2-yl-1H-imidazol-2-yl)benzamide co-treated with FGF2 protein] results in decreased expression of ARFIP1 protein (PMID 37664457)
- [NOG protein co-treated with trichostatin A co-treated with dorsomorphin co-treated with 4-(5-benzo(1,3)dioxol-5-yl-4-pyridin-2-yl-1H-imidazol-2-yl)benzamide] results in decreased expression of ARFIP1 mRNA (PMID 27188386)
- [LDN 193189 co-treated with 4-(5-benzo(1,3)dioxol-5-yl-4-pyridin-2-yl-1H-imidazol-2-yl)benzamide co-treated with FGF2 protein] results in decreased expression of ARG2 protein (PMID 37664457)
- [NOG protein co-treated with trichostatin A co-treated with dorsomorphin co-treated with 4-(5-benzo(1,3)dioxol-5-yl-4-pyridin-2-yl-1H-imidazol-2-yl)benzamide] results in decreased expression of ARG2 mRNA (PMID 27188386)
- [LDN 193189 co-treated with 4-(5-benzo(1,3)dioxol-5-yl-4-pyridin-2-yl-1H-imidazol-2-yl)benzamide co-treated with FGF2 protein] results in increased expression of ARGLU1 protein (PMID 37664457)
- [NOG protein co-treated with trichostatin A co-treated with dorsomorphin co-treated with 4-(5-benzo(1,3)dioxol-5-yl-4-pyridin-2-yl-1H-imidazol-2-yl)benzamide] results in decreased expression of ARGLU1 mRNA (PMID 27188386)
- [NOG protein co-treated with Valproic Acid co-treated with dorsomorphin co-treated with 4-(5-benzo(1,3)dioxol-5-yl-4-pyridin-2-yl-1H-imidazol-2-yl)benzamide] results in decreased expression of ARGLU1 mRNA (PMID 27188386)
- [LDN 193189 co-treated with 4-(5-benzo(1,3)dioxol-5-yl-4-pyridin-2-yl-1H-imidazol-2-yl)benzamide co-treated with FGF2 protein] results in decreased expression of ARHGAP1 protein (PMID 37664457)
- [NOG protein co-treated with Panobinostat co-treated with dorsomorphin co-treated with 4-(5-benzo(1,3)dioxol-5-yl-4-pyridin-2-yl-1H-imidazol-2-yl)benzamide] results in decreased expression of ARHGAP15 mRNA (PMID 27188386)
- [NOG protein co-treated with Phenylmercuric Acetate co-treated with dorsomorphin co-treated with 4-(5-benzo(1,3)dioxol-5-yl-4-pyridin-2-yl-1H-imidazol-2-yl)benzamide] results in decreased expression of ARHGAP15 mRNA (PMID 27188386)
- [NOG protein co-treated with trichostatin A co-treated with dorsomorphin co-treated with 4-(5-benzo(1,3)dioxol-5-yl-4-pyridin-2-yl-1H-imidazol-2-yl)benzamide] results in decreased expression of ARHGAP15 mRNA (PMID 27188386)
- [NOG protein co-treated with Valproic Acid co-treated with dorsomorphin co-treated with 4-(5-benzo(1,3)dioxol-5-yl-4-pyridin-2-yl-1H-imidazol-2-yl)benzamide] results in decreased expression of ARHGAP15 mRNA (PMID 27188386)
- [NOG protein co-treated with mercuric bromide co-treated with dorsomorphin co-treated with 4-(5-benzo(1,3)dioxol-5-yl-4-pyridin-2-yl-1H-imidazol-2-yl)benzamide] results in increased expression of ARHGAP18 mRNA (PMID 27188386)
- [NOG protein co-treated with Panobinostat co-treated with dorsomorphin co-treated with 4-(5-benzo(1,3)dioxol-5-yl-4-pyridin-2-yl-1H-imidazol-2-yl)benzamide] results in increased expression of ARHGAP18 mRNA (PMID 27188386)
- [NOG protein co-treated with Phenylmercuric Acetate co-treated with dorsomorphin co-treated with 4-(5-benzo(1,3)dioxol-5-yl-4-pyridin-2-yl-1H-imidazol-2-yl)benzamide] results in increased expression of ARHGAP18 mRNA (PMID 27188386)
- [NOG protein co-treated with trichostatin A co-treated with dorsomorphin co-treated with 4-(5-benzo(1,3)dioxol-5-yl-4-pyridin-2-yl-1H-imidazol-2-yl)benzamide] results in increased expression of ARHGAP18 mRNA (PMID 27188386)
- [NOG protein co-treated with Valproic Acid co-treated with dorsomorphin co-treated with 4-(5-benzo(1,3)dioxol-5-yl-4-pyridin-2-yl-1H-imidazol-2-yl)benzamide] results in increased expression of ARHGAP18 mRNA (PMID 27188386)
- [NOG protein co-treated with Vorinostat co-treated with dorsomorphin co-treated with 4-(5-benzo(1,3)dioxol-5-yl-4-pyridin-2-yl-1H-imidazol-2-yl)benzamide] results in increased expression of ARHGAP18 mRNA (PMID 27188386)
- [NOG protein co-treated with Phenylmercuric Acetate co-treated with dorsomorphin co-treated with 4-(5-benzo(1,3)dioxol-5-yl-4-pyridin-2-yl-1H-imidazol-2-yl)benzamide] results in decreased expression of ARHGAP19 mRNA (PMID 27188386)
- [NOG protein co-treated with trichostatin A co-treated with dorsomorphin co-treated with 4-(5-benzo(1,3)dioxol-5-yl-4-pyridin-2-yl-1H-imidazol-2-yl)benzamide] results in decreased expression of ARHGAP19 mRNA (PMID 27188386)
- [NOG protein co-treated with Phenylmercuric Acetate co-treated with dorsomorphin co-treated with 4-(5-benzo(1,3)dioxol-5-yl-4-pyridin-2-yl-1H-imidazol-2-yl)benzamide] results in decreased expression of ARHGAP22 mRNA (PMID 27188386)
- [NOG protein co-treated with Phenylmercuric Acetate co-treated with dorsomorphin co-treated with 4-(5-benzo(1,3)dioxol-5-yl-4-pyridin-2-yl-1H-imidazol-2-yl)benzamide] results in increased expression of ARHGAP23 mRNA (PMID 27188386)
- [NOG protein co-treated with belinostat co-treated with dorsomorphin co-treated with 4-(5-benzo(1,3)dioxol-5-yl-4-pyridin-2-yl-1H-imidazol-2-yl)benzamide] results in increased expression of ARHGAP24 mRNA (PMID 27188386)
- [NOG protein co-treated with Panobinostat co-treated with dorsomorphin co-treated with 4-(5-benzo(1,3)dioxol-5-yl-4-pyridin-2-yl-1H-imidazol-2-yl)benzamide] results in increased expression of ARHGAP24 mRNA (PMID 27188386)
- [NOG protein co-treated with Phenylmercuric Acetate co-treated with dorsomorphin co-treated with 4-(5-benzo(1,3)dioxol-5-yl-4-pyridin-2-yl-1H-imidazol-2-yl)benzamide] results in increased expression of ARHGAP24 mRNA (PMID 27188386)
- [NOG protein co-treated with Valproic Acid co-treated with dorsomorphin co-treated with 4-(5-benzo(1,3)dioxol-5-yl-4-pyridin-2-yl-1H-imidazol-2-yl)benzamide] results in decreased expression of ARHGAP24 mRNA (PMID 27188386)
- [NOG protein co-treated with Vorinostat co-treated with dorsomorphin co-treated with 4-(5-benzo(1,3)dioxol-5-yl-4-pyridin-2-yl-1H-imidazol-2-yl)benzamide] results in increased expression of ARHGAP24 mRNA (PMID 27188386)
- [NOG protein co-treated with Phenylmercuric Acetate co-treated with dorsomorphin co-treated with 4-(5-benzo(1,3)dioxol-5-yl-4-pyridin-2-yl-1H-imidazol-2-yl)benzamide] results in increased expression of ARHGAP28 mRNA (PMID 27188386)
